Organism: Yersinia pestis bv. Antiqua (strain Nepal516)

Member: Thiazole synthase, gene thiG (YPN_0223), UniProt Q1CN74, EC 2.8.1.10
  [ThiS sulfur-carrier protein]-C-terminal-Gly-aminoethanethioate + 2-iminoacetate + 1-deoxy-D-xylulose 5-phosphate = [ThiS sulfur-carrier protein]-C-terminal Gly-Gly + 2-[(2R,5Z)-2-carboxy-4-methylthiazol-5(2H)-ylidene]ethyl phosphate + 2 H2O + H(+) [RHEA:26297]
  Location: Cytoplasm
  Function: Catalyzes the rearrangement of 1-deoxy-D-xylulose 5-phosphate (DXP) to produce the thiazole phosphate moiety of thiamine. Sulfur is provided by the thiocarboxylate moiety of the carrier protein ThiS. In vitro, sulfur can be provided by H(2)S.
  Evidence for the pathway: by sequence model
Member: tRNA sulfurtransferase, gene thiI (YPN_0915), UniProt Q1CL83, EC 2.8.1.4
  [ThiI sulfur-carrier protein]-S-sulfanyl-L-cysteine + a uridine in tRNA + 2 reduced [2Fe-2S]-[ferredoxin] + ATP + H(+) = [ThiI sulfur-carrier protein]-L-cysteine + a 4-thiouridine in tRNA + 2 oxidized [2Fe-2S]-[ferredoxin] + AMP + diphosphate [RHEA:24176]
  [ThiS sulfur-carrier protein]-C-terminal Gly-Gly-AMP + S-sulfanyl-L-cysteinyl-[cysteine desulfurase] + AH2 = [ThiS sulfur-carrier protein]-C-terminal-Gly-aminoethanethioate + L-cysteinyl-[cysteine desulfurase] + A + AMP + 2 H(+) [RHEA:43340]
  Location: Cytoplasm
  Function: Catalyzes the ATP-dependent transfer of a sulfur to tRNA to produce 4-thiouridine in position 8 of tRNAs, which functions as a near-UV photosensor. Also catalyzes the transfer of sulfur to the sulfur carrier protein ThiS, forming ThiS-thiocarboxylate. This is a step in the synthesis of thiazole, in the thiamine biosynthesis pathway. The sulfur is donated as persulfide by IscS.
  Evidence for the pathway: by sequence model

Sub-pathway: thiamine phosphate from 4-amino-2-methyl-5-diphosphomethylpyrimidine and 4-methyl-5-(2-phosphoethyl)-thiazole
Step 1 of 1: Thiamine-phosphate synthase, gene thiE (YPN_0226), UniProt Q1CN71, EC 2.5.1.3
  2-[(2R,5Z)-2-carboxy-4-methylthiazol-5(2H)-ylidene]ethyl phosphate + 4-amino-2-methyl-5-(diphosphooxymethyl)pyrimidine + 2 H(+) = thiamine phosphate + CO2 + diphosphate [RHEA:47844]
  2-(2-carboxy-4-methylthiazol-5-yl)ethyl phosphate + 4-amino-2-methyl-5-(diphosphooxymethyl)pyrimidine + 2 H(+) = thiamine phosphate + CO2 + diphosphate [RHEA:47848]
  4-methyl-5-(2-phosphooxyethyl)-thiazole + 4-amino-2-methyl-5-(diphosphooxymethyl)pyrimidine + H(+) = thiamine phosphate + diphosphate [RHEA:22328]
  Cofactors: Mg(2+)
  Evidence for the pathway: by sequence model

Pathway: thiamine diphosphate biosynthesis (cofactor biosynthesis) in Yersinia pestis bv. Antiqua (strain Nepal516).
